SRT1720
Rattus norvegicus, Comparative Toxicogenomics Database, MeSH C525422

SRT1720 results in increased activity of protein:
- Sirt1 (PMID 32087266)

Interactions in context:
- [SRT1720 results in increased activity of SIRT1 protein] which results in increased expression of ACACA mRNA (PMID 21212096)
- LONP1 protein affects the reaction [SRT1720 inhibits the reaction [Glucose results in decreased expression of and results in decreased activity of ACO2 protein]] (PMID 31639451)
- SRT1720 inhibits the reaction [Glucose results in decreased expression of and results in decreased activity of ACO2 protein] (PMID 31639451)
- SRT1720 inhibits the reaction [Glucose results in decreased expression of ATG5 protein] (PMID 39127087)
- SRT1720 inhibits the reaction [Glucose results in decreased expression of ATG7 protein] (PMID 39127087)
- SRT1720 inhibits the reaction [Glucose results in decreased expression of BECN1 protein] (PMID 39127087)
- SRT1720 inhibits the reaction [Glucose results in decreased expression of BNIP3 protein] (PMID 39127087)
- SRT1720 inhibits the reaction [Lead promotes the reaction [Palmitic Acid results in increased activity of CASP1 protein]] (PMID 37244597)
- SRT1720 inhibits the reaction [Palmitic Acid promotes the reaction [Lead results in increased activity of CASP1 protein]] (PMID 37244597)
- SRT1720 inhibits the reaction [Doxorubicin results in increased expression of COL1A1 protein] (PMID 37030624)
- [SRT1720 results in increased activity of SIRT1 protein] which results in decreased expression of CRTC2 protein modified form (PMID 18849969)
- [SRT1720 results in increased activity of SIRT1 protein] which results in increased expression of HMGCR mRNA (PMID 21212096)
- SRT1720 inhibits the reaction [Lead promotes the reaction [Palmitic Acid results in increased expression of IL18 protein]] (PMID 37244597)
- SRT1720 inhibits the reaction [Lead results in increased expression of IL18 protein] (PMID 37244597)
- LONP1 protein affects the reaction [SRT1720 inhibits the reaction [Glucose results in decreased expression of LONP1 protein]] (PMID 31639451)
- SRT1720 inhibits the reaction [Glucose results in decreased expression of LONP1 protein] (PMID 31639451)
- SRT1720 inhibits the reaction [Glucose results in decreased expression of MAP1LC3B protein] (PMID 39127087)
- SRT1720 inhibits the reaction [Doxorubicin results in increased expression of MMP9 protein] (PMID 37030624)
- SRT1720 inhibits the reaction [Glucose results in decreased expression of NFE2L2 protein] (PMID 31639451)
- SRT1720 inhibits the reaction [Lead promotes the reaction [Palmitic Acid results in increased expression of NLRP3 protein]] (PMID 37244597)
- SRT1720 inhibits the reaction [Lead results in increased expression of NLRP3 protein] (PMID 37244597)
- SRT1720 inhibits the reaction [Palmitic Acid promotes the reaction [Lead results in increased expression of NLRP3 protein]] (PMID 37244597)
- SRT1720 inhibits the reaction [Palmitic Acid results in increased expression of NLRP3 protein] (PMID 37244597)
- SRT1720 inhibits the reaction [Glucose results in decreased expression of PPARGC1A protein] (PMID 31639451)
- [SRT1720 results in increased activity of SIRT1 protein] which results in increased expression of PPARGC1B mRNA (PMID 21212096)
- SRT1720 inhibits the reaction [[Cadmium Chloride results in increased abundance of Cadmium] which results in decreased expression of SIRT1 protein] (PMID 36527706)
- SRT1720 inhibits the reaction [Glucose results in decreased expression of SIRT1 protein] (PMID 31639451, 39127087)
- SRT1720 inhibits the reaction [Lead promotes the reaction [Palmitic Acid results in decreased expression of SIRT1 protein]] (PMID 37244597)
- SRT1720 inhibits the reaction [Palmitic Acid promotes the reaction [Lead results in decreased expression of SIRT1 protein]] (PMID 37244597)
- [SRT1720 results in increased activity of SIRT1 protein] which results in increased abundance of Glucose (PMID 21212096)
- [SRT1720 results in increased activity of SIRT1 protein] which results in increased expression of SREBF1 mRNA (PMID 21212096)
- SRT1720 inhibits the reaction [[Cadmium Chloride results in increased abundance of Cadmium] which results in increased activity of SOD2 protein] (PMID 36527706)
- SRT1720 inhibits the reaction [Glucose results in decreased expression of SOD2 protein] (PMID 31639451)
- SRT1720 inhibits the reaction [Lead promotes the reaction [Palmitic Acid results in decreased expression of SYN1 protein]] (PMID 37244597)
- SRT1720 inhibits the reaction [Palmitic Acid promotes the reaction [Lead results in decreased expression of SYN1 protein]] (PMID 37244597)
- SRT1720 inhibits the reaction [Doxorubicin results in increased expression of TGFB1 protein] (PMID 37030624)
- SRT1720 inhibits the reaction [Ethanol results in increased expression of UCP2 mRNA] (PMID 32087266)
- SRT1720 inhibits the reaction [Ethanol results in increased expression of UCP2 protein] (PMID 32087266)

Effects on cell and tissue processes:
- LONP1 protein affects the reaction [SRT1720 inhibits the reaction [Glucose results in decreased ATP biosynthetic process]], in PC12 Cells, Mitochondria (PMID 31639451)
- SRT1720 inhibits the reaction [Glucose results in decreased ATP biosynthetic process], in PC12 Cells, Mitochondria (PMID 31639451)
- LONP1 protein affects the reaction [SRT1720 inhibits the reaction [Glucose results in decreased ATP hydrolysis activity]], in PC12 Cells, Mitochondria (PMID 31639451)
- SRT1720 inhibits the reaction [Glucose results in decreased ATP hydrolysis activity], in PC12 Cells, Mitochondria (PMID 31639451)
- SRT1720 inhibits the reaction [[[Cadmium Chloride results in increased abundance of Cadmium] which affects ATP metabolic process] which results in decreased abundance of Adenosine Triphosphate], in Fetus, Cerebral Cortex, Neurons, Cells, Cultured, Intracellular Space (PMID 36527706)
- SRT1720 inhibits the reaction [[[Cadmium Chloride results in increased abundance of Cadmium] which affects ATP metabolic process] which results in decreased abundance of Adenosine Triphosphate], in PC12 Cells, Intracellular Space (PMID 36527706)
- SRT1720 results in increased cellular homeostasis, in Kidney Tubules, Mitochondria (PMID 24096033)
- SRT1720 inhibits the reaction [[Cadmium Chloride results in increased abundance of Cadmium] which results in decreased cellular metabolic process], in Fetus, Cerebral Cortex, Neurons, Cells, Cultured (PMID 36527706)
- SRT1720 inhibits the reaction [[Cadmium Chloride results in increased abundance of Cadmium] which results in decreased cellular metabolic process], in PC12 Cells (PMID 36527706)
- SRT1720 inhibits the reaction [Glucose results in decreased cellular oxygen homeostasis], in Kidney, Cell Line (PMID 39127087)
- LONP1 protein affects the reaction [SRT1720 inhibits the reaction [Glucose results in decreased cellular respiration]], in PC12 Cells, Mitochondria (PMID 31639451)
- SRT1720 inhibits the reaction [Glucose results in decreased cellular respiration], in PC12 Cells, Mitochondria (PMID 31639451)
- LONP1 protein affects the reaction [SRT1720 inhibits the reaction [Glucose results in decreased cytochrome-c oxidase activity]], in PC12 Cells, Mitochondria (PMID 31639451)
- SRT1720 inhibits the reaction [Glucose results in decreased cytochrome-c oxidase activity], in PC12 Cells, Mitochondria (PMID 31639451)
- SRT1720 inhibits the reaction [[[Cadmium Chloride results in increased abundance of Cadmium] which results in increased detection of oxidative stress] which results in increased abundance of Superoxides], in PC12 Cells, Mitochondria (PMID 36527706)
- SRT1720 inhibits the reaction [[[Cadmium Chloride results in increased abundance of Cadmium] which results in increased detection of oxidative stress] which results in increased abundance of Superoxides], in Fetus, Cerebral Cortex, Neurons, Cells, Cultured, Mitochondria (PMID 36527706)
- SRT1720 inhibits the reaction [Dietary Fats results in decreased glucose homeostasis], in Duodenum (PMID 25849131)
- SRT1720 inhibits the reaction [[Dietary Fats results in decreased glucose homeostasis] which results in increased chemical synthesis of Glucose], in Duodenum (PMID 25849131)
- SRT1720 inhibits the reaction [[[Cadmium Chloride results in increased abundance of Cadmium] which affects regulation of mitochondrial membrane potential] which results in increased membrane depolarization], in PC12 Cells, Mitochondria (PMID 36527706)
- LONP1 protein affects the reaction [SRT1720 inhibits the reaction [Glucose results in increased mitochondrial depolarization]], in PC12 Cells, Mitochondrial Membranes (PMID 31639451)
- SRT1720 inhibits the reaction [[[Cadmium Chloride results in increased abundance of Cadmium] which affects regulation of mitochondrial membrane potential] which results in increased mitochondrial depolarization], in Fetus, Cerebral Cortex, Neurons, Cells, Cultured, Mitochondria (PMID 36527706)
- SRT1720 inhibits the reaction [Glucose results in increased mitochondrial depolarization], in PC12 Cells, Mitochondrial Membranes (PMID 31639451)
- LONP1 protein affects the reaction [SRT1720 inhibits the reaction [Glucose results in decreased NADH dehydrogenase (ubiquinone) activity]], in PC12 Cells, Mitochondria (PMID 31639451)
- SRT1720 inhibits the reaction [Glucose results in decreased NADH dehydrogenase (ubiquinone) activity], in PC12 Cells, Mitochondria (PMID 31639451)
- SRT1720 inhibits the reaction [Ethanol results in increased negative regulation of ATP biosynthetic process], in Insulin-Secreting Cells, Cell Line, Tumor (PMID 32087266)
- SRT1720 results in increased negative regulation of cell population proliferation, in Neuroglia, Cell Line, Tumor (PMID 32668280)
- SRT1720 results in increased negative regulation of cell population proliferation, in Insulin-Secreting Cells, Cell Line, Tumor (PMID 32087266)
- SRT1720 inhibits the reaction [Ethanol results in increased negative regulation of insulin secretion involved in cellular response to glucose stimulus], in Insulin-Secreting Cells, Cell Line, Tumor (PMID 32087266)
- SRT1720 inhibits the reaction [Glucose results in increased positive regulation of cell death], in Kidney, Cell Line (PMID 39127087)
- SRT1720 inhibits the reaction [Glucose results in increased positive regulation of mitochondrial depolarization], in Kidney, Cell Line (PMID 39127087)
- LONP1 protein affects the reaction [SRT1720 inhibits the reaction [Glucose results in increased protein oxidation]], in PC12 Cells (PMID 31639451)
- SRT1720 inhibits the reaction [Glucose results in increased protein oxidation], in PC12 Cells (PMID 31639451)
- LONP1 protein affects the reaction [SRT1720 inhibits the reaction [Glucose results in decreased succinate dehydrogenase (ubiquinone) activity]], in PC12 Cells, Mitochondria (PMID 31639451)
- SRT1720 inhibits the reaction [Glucose results in decreased succinate dehydrogenase (ubiquinone) activity], in PC12 Cells, Mitochondria (PMID 31639451)
